3,17-dihydroxy-9,10-secoandrost-1,3,5(10)-triene-9-one + FMNH2 + O2 = 3,4,17-trihydroxy-9,10-secoandrost-1,3,5(10)-triene-9-one + FMN + H2O + H(+)
Rhea reaction RHEA:45988

Left side:
- 3,17-dihydroxy-9,10-secoandrost-1,3,5(10)-triene-9-one [3,17-dihydroxy-9,10-secoandrosta-1,3,5(10)-triene-9-one]: CHEBI:85575; formula C19H26O3, charge 0; SMILES Cc1ccc(O)cc1CCC1C(=O)CC[C@]2(C)C(O)CC[C@@H]12
- FMNH2 [FMNH2(2−)]: CHEBI:57618; formula C17H21N4O9P, charge -2; SMILES Cc1cc2c(cc1C)N(C[C@H](O)[C@H](O)[C@H](O)COP(=O)([O-])[O-])c1[nH]c(=O)[nH]c(=O)c1N2
- O2 [dioxygen]: CHEBI:15379; formula O2, charge 0; SMILES O=O
Right side:
- 3,4,17-trihydroxy-9,10-secoandrost-1,3,5(10)-triene-9-one [3,4,17-trihydroxy-9,10-secoandrosta-1,3,5(10)-triene-9-one]: CHEBI:85576; formula C19H26O4, charge 0; SMILES Cc1ccc(O)c(O)c1CCC1C(=O)CC[C@]2(C)C(O)CC[C@@H]12
- FMN [FMN(3−)]: CHEBI:58210; formula C17H18N4O9P, charge -3; SMILES Cc1cc2nc3c(=O)[n-]c(=O)nc-3n(C[C@H](O)[C@H](O)[C@H](O)COP(=O)([O-])[O-])c2cc1C
- H2O [water]: CHEBI:15377; formula H2O, charge 0; SMILES O
- H(+) [hydron]: CHEBI:15378; formula H, charge 1; SMILES [H+]
Reaction SMILES (left to right): [H][C@@]12CCC(O)[C@@]1(C)CCC(=O)C2CCC1=C(C)C=CC(O)=C1.CC1=C(C)C=C2C(=C1)NC1=C(NC(=O)NC1=O)N2C[C@H](O)[C@H](O)[C@H](O)COP(=O)([O-])[O-].O=O>>[H][C@@]12CCC(O)[C@@]1(C)CCC(=O)C2CCC1=C(C)C=CC(O)=C1O.CC1=C(C)C=C2C(=C1)/N=C1/C(=O)[N-]C(=O)N=C1N2C[C@H](O)[C@H](O)[C@H](O)COP(=O)([O-])[O-].[H]O[H].[H+]
Status: approved, chemically balanced.

Enzymes curated in Swiss-Prot (1 proteins, 1 organisms):
- Mycobacterium tuberculosis (strain ATCC 25618 / H37Rv): hsaA, Flavin-dependent monooxygenase, oxygenase subunit HsaA (P9WJA1; physiological direction left-to-right; experimental; PMID:20448045)

Literature: PMID:20448045
